Pathway: glycolysis
Organism: Pan troglodytes (Chimpanzee)

Class: Carbohydrate degradation

Sub-pathway: D-glyceraldehyde 3-phosphate and glycerone phosphate from D-glucose
Step 4 of 4: Fructose-bisphosphate aldolase A, gene ALDOA, UniProt A5A6I5, EC 4.1.2.13
  beta-D-fructose 1,6-bisphosphate <=> D-glyceraldehyde 3-phosphate + dihydroxyacetone phosphate [RHEA:14729]
  Location: Cytoplasm, myofibril, sarcomere, I band. Cytoplasm, myofibril, sarcomere, M line
Step 4 of 4: Fructose-bisphosphate aldolase C, gene ALDOC, UniProt Q5R1X4, EC 4.1.2.13
  beta-D-fructose 1,6-bisphosphate <=> D-glyceraldehyde 3-phosphate + dihydroxyacetone phosphate [RHEA:14729]
  Function: Catalyzes the reversible conversion of beta-D-fructose 1,6-bisphosphate (FBP) into two triose phosphate and plays a key role in glycolysis and gluconeogenesis.

Sub-pathway: D-glyceraldehyde 3-phosphate from glycerone phosphate
Step 1 of 1: Triosephosphate isomerase, gene TPI1, UniProt P60175, EC 5.3.1.1, 4.2.3.3
  dihydroxyacetone phosphate = methylglyoxal + phosphate [RHEA:17937]
  D-glyceraldehyde 3-phosphate <=> dihydroxyacetone phosphate [RHEA:18585]
  Location: Cytoplasm
  Function: Triosephosphate isomerase is an extremely efficient metabolic enzyme that catalyzes the interconversion between dihydroxyacetone phosphate (DHAP) and D-glyceraldehyde-3-phosphate (G3P) in glycolysis and gluconeogenesis.
  Function: It is also responsible for the non-negligible production of methylglyoxal a reactive cytotoxic side-product that modifies and can alter proteins, DNA and lipids.
  Evidence for the pathway: by sequence model

Sub-pathway: pyruvate from D-glyceraldehyde 3-phosphate
Step 2 of 5: Phosphoglycerate kinase 1, gene PGK1, UniProt A5A6K4, EC 2.7.11.1, 2.7.2.3
  (2R)-3-phosphoglycerate + ATP <=> (2R)-3-phospho-glyceroyl phosphate + ADP [RHEA:14801]
  L-seryl-[protein] + ATP = O-phospho-L-seryl-[protein] + ADP + H(+) [RHEA:17989]
  Cofactors: Mg(2+)
  Location: Cytoplasm, cytosol. Mitochondrion matrix
  Evidence for the pathway: by similarity
